DAHP synthase (DAHP synthase 1, DHS1, UniProt P29976)

Organism: Arabidopsis thaliana
Cofactors: Manganese
EC: 2.5.1.54

Function:
3-Deoxy-D-arabinoheptulosonate 7-phosphate (DAHP) synthase, located in the chloroplast, is the first enzyme in a series of metabolic reactions known as the shikimate pathway, which is responsible for the biosynthesis of the amino acids phenylalanine, tyrosine, and tryptophan. Since it is the first enzyme in the shikimate pathway, it controls the amount of carbon entering the pathway (Wikipedia). In Arabidopsis thaliana, DAHP synthase is encoded by two differentially expressed genes (DHS1, DHS2) and one putative gene with high similarity to DHS1 (F12K8.24). It requires reduced thioredoxin (TRX) and a divalent cation (e.g. manganese) as cofactors for the aldol condensation of PEP and E4P to produce DAHP.

Reactions catalysed:
Phosphoenolpyruvic acid + D-Erythrose 4-phosphate + Water => DAHP + Phosphate